Prkca
Rattus norvegicus, iPTMnet

Note: the organism is that of the substrates

Substrates (phosphorylation sites) (4):
- Gja1 (gap junction protein, alpha 1): S368 (SIGNOR); PMID 10871288
- Camk2a (calcium/calmodulin-dependent protein kinase II alpha): T286 (RLIMS-P); PMID 8384482
- Sdc4 (syndecan 4): S183 (SIGNOR); PMID 11916978
- Grin2a (glutamate ionotropic receptor NMDA type subunit 2A): S1416 (SIGNOR); PMID 11104776
